MNXR203491: reaction in the MetaNetX namespace

Reaction: PMF (MNXM01) [side 1] + L-2-aminoadipate (MNXM1368894) [side 2] + L-glutamate (MNXM741173) [side 1] = PMF (MNXM01) [side 2] + L-2-aminoadipate (MNXM1368894) [side 1] + L-glutamate (MNXM741173) [side 2]
Mass and charge balanced. Transport between compartments.
Compounds:
- PMF (MNXM01; mnx:PMF), H, charge 1, SMILES [H+]
- L-2-aminoadipate (MNXM1368894; chebi:58672), C6H10NO4, charge -1, SMILES [NH3+][C@@H](CCCC(=O)[O-])C(=O)[O-]
- L-glutamate (MNXM741173; chebi:29985), C5H8NO4, charge -1, SMILES [NH3+][C@@H](CCC(=O)[O-])C(=O)[O-]

The same reaction in each source database:
- Rhea 82047: L-2-aminoadipate(in) + L-glutamate(out) + H(+)(out) = L-2-aminoadipate(out) + L-glutamate(in) + H(+)(in)
